Organism: Pyrococcus furiosus (strain ATCC 43587 / DSM 3638 / JCM 8422 / Vc1)

Sub-pathway: NAD(+) from deamido-NAD(+) (ammonia route)
Step 1 of 1: NH(3)-dependent NAD(+) synthetase, gene nadE (PF0098), UniProt Q8U4I9, EC 6.3.1.5
  deamido-NAD(+) + NH4(+) + ATP = AMP + diphosphate + NAD(+) + H(+) [RHEA:21188]
  Evidence for the pathway: by sequence model

Sub-pathway: NAD(+) from nicotinamide D-ribonucleotide
Step 1 of 1: Nicotinamide-nucleotide adenylyltransferase, gene PF0458, UniProt Q8U3K8, EC 2.7.7.1
  beta-nicotinamide D-ribonucleotide + ATP + H(+) = diphosphate + NAD(+) [RHEA:21360]
  Location: Cytoplasm
  Evidence for the pathway: by sequence model

Sub-pathway: iminoaspartate from L-aspartate (oxidase route)
Step 1 of 1: L-aspartate oxidase, gene nadB (PF1976), UniProt Q8TZL4, EC 1.4.3.16
  L-aspartate + O2 => iminosuccinate + H2O2 [RHEA:25876]
  Cofactors: FAD
  Location: Cytoplasm
  Function: Catalyzes the oxidation of L-aspartate to iminoaspartate, the first step in the de novo biosynthesis of NAD(+).
  Evidence for the pathway: by similarity

Sub-pathway: quinolinate from iminoaspartate
Step 1 of 1: Quinolinate synthase, gene nadA (PF1977), UniProt Q8TZL3, EC 2.5.1.72
  iminosuccinate + dihydroxyacetone phosphate => quinolinate + phosphate + 2 H2O + H(+) [RHEA:25888] PMID:23999292
  Cofactors: [4Fe-4S] cluster
  Location: Cytoplasm
  Function: Catalyzes the condensation of iminoaspartate with dihydroxyacetone phosphate to form quinolinate.
  Evidence for the pathway: experimental (PMID:23999292)

Pathway: NAD(+) biosynthesis (cofactor biosynthesis) in Pyrococcus furiosus (strain ATCC 43587 / DSM 3638 / JCM 8422 / Vc1).
